# CDP-1,2-didodecanoyl-sn-glycerol
KEGG compound C13891
Also called: 1,2-Didodecanoyl-sn-glycero-3-cytidine-5'-diphosphate

Properties:
  Formula: C36H65N3O15P2
  Exact mass: 841.3891
  Mol weight: 841.8599

Classification:
  Lipids > GP  Glycerophospholipids > GP13 CDP-Glycerols > GP1301 CDP-diacylglycerols

Cross-references:
  PubChem: 854136
  ChEBI: 34046
  LIPIDMAPS: LMGP13010001
  3DMET: B05672
  NIKKAJI: J2.787.083J
